# MAPKAPK2 (MAPK activated protein kinase 2)

Organism: Homo sapiens
Source: PhosphoSitePlus regulatory sites

Modified sites with a known effect (3):
- T222 phosphorylation: TSHNSLTtPCYTPYY | domain Pkinase | function: activity, induced; phosphorylation | PMID 23740979; 8846784
- S272 phosphorylation: SNHGLAIsPGMKTRI | domain Pkinase | function: activity, induced | PMID 8846784
- T334 phosphorylation: QSTKVPQtPLHTSRV | function: activity, induced; phosphorylation; enzymatic activity, induced | process: transcription, inhibited | PMID 16278218; 23740979; 35189144; 8846784

Protein type: EC 2.7.11.1; KINASE; Kinase, protein; Protein kinase, CAMK; Protein kinase, Ser/Thr (non-receptor)
UniProt: P49137
